zinc finger protein ZFPM1
KEGG ortholog K17441
Symbol: ZFPM1, FOG1

## Functional classification
* KEGG Orthology (KO) > Brite Hierarchies > Protein families: genetic information processing > Transcription factors
* Transcription factors > Eukaryotic type > Zinc finger > Cys2HisCys zinc factors

## Genes in model organisms
* Homo sapiens (human): ZFPM1
* Mus musculus (house mouse): Zfpm1
* Drosophila melanogaster (fruit fly): ush
* Rattus norvegicus (rat): Zfpm1
* Danio rerio (zebrafish): zfpm1

## References
* Tsang AP et al. FOG, a multitype zinc finger protein, acts as a cofactor for transcription factor GATA-1 in erythroid and megakaryocytic differentiation. Cell 90:109-19 (1997) PMID:9230307
